Enzyme: sulfate adenylyltransferase (ADP)
EC 2.7.7.5
Class: Transferases > Transferring phosphorus-containing groups > Nucleotidyltransferases
Systematic name: ADP:sulfate adenylyltransferase
Also called: ADP-sulfurylase; sulfate (adenosine diphosphate) adenylyltransferase; adenosine diphosphate sulfurylase

Reaction:
* ADP + sulfate = phosphate + adenylyl sulfate

Reactions in KEGG:
* ADP + Sulfate <=> Orthophosphate + Adenylyl sulfate (R00530)

Substrates:
* ADP; sulfate

Products:
* phosphate; adenylyl sulfate

Pathways:
* Sulfur metabolism (map00920)
* Metabolic pathways (map01100)
* Microbial metabolism in diverse environments (map01120)

Orthologs:
* sulfate adenylyltransferase (ADP) / adenylylsulfatase (HINT4, K22966): Arabidopsis HINT4
* sulfate adenylyltransferase (ADP) / ATP adenylyltransferase (APA1_2, K00988): budding yeast APA1, APA2

History:
* EC 2.7.7.5 created 1961

References:
* Grunberg-Manago M et al. [Yeast ADP-sulfurylase catalyzing an exchange between orthophosphate and the terminal phosphate of nucleoside diphosphates] Biochim Biophys Acta 123:1-16 (1966) PMID:5964041
* ROBBINS PW and LIPMANN F. Isolation and identification of active sulfate. J Biol Chem 229:837-51 (1957) PMID:13502346
